Relations of Homo sapiens LINC02478 in Comparative Toxicogenomics Database, through Pathway Commons

LINC02478 is affected by S-(1,2-dichlorovinyl)-L-cysteine [PMID 35811015]; benzo[a]pyrene [PMID 30157460].